Regulator: NFIL3
Type: protein
Organism: Homo sapiens
Identifier: Q16649
Protein name: Nuclear factor interleukin-3-regulated protein

Targets:
- NFIL3 up-regulates Survival (phenotype) (indirect). PMID 10082541
- NFIL3 down-regulates Apoptosis (phenotype) (indirect). PMID 10082541
- NFIL3 down-regulates Cell_death (phenotype) (indirect). PMID 10082541
- NFIL3 up-regulates the activity of NFIL3 by binding. PMID 12805554
- NFIL3 increases the expression of IL3 by transcriptional regulation. PMID 7565758
- NFIL3 represses the expression of CYP3A4 by transcriptional regulation (indirect). PMID 18004209
- NFIL3 represses the expression of PER1 by transcriptional regulation. PMID 11316793
- NFIL3 represses the expression of SOSTDC1 by transcriptional regulation (indirect). PMID 25338303